Reaction: D-Trehalose dihydrate [side 1] = D-Trehalose dihydrate [side 2]
Mass and charge balanced. Transport between compartments.

The same reaction in each source database:
- ModelSEED: D-Trehalose dihydrate [inside] = D-Trehalose dihydrate [outside]

Names: TrnRxn_cpd30672

Source identifiers: ModelSEED rxn39190
MetaNetX MNXR182794
